lactose degradation III
Source: HumanCyc, through Pathway Commons. Organism: Homo sapiens.
The pairs below are inferred automatically from reactions and complexes. Any citations are for those, not for the pair itself.

Network:
- Each of Htris, phlorizin affects LCT [PMID 6786877].
- lactose is consumed under control of GLB1L3; GLB1 [PMID 39554, 1755850, 1794986, 1953646, 2111707, 3143362 and 6 more]; LCT [PMID 3897250, 5774109, 6786877, 7487100, 8951031, 12692040 and 4 more].
- lactose is used to produce beta-D-galactose; D-glucopyranose [PMID 39554, 1755850, 1794986, 1953646, 2111707, 3143362 and 7 more].
- GLB1 controls production of beta-D-galactose; D-glucopyranose [PMID 39554, 1755850, 1794986, 1953646, 2111707, 3143362 and 6 more].
- GLB1L3 controls production of D-glucopyranose, beta-D-galactose.
- LCT controls production of beta-D-galactose [PMID 6786877]; D-glucopyranose [PMID 5774109, 6786877, 12594539].

Genes (3): GLB1, GLB1L3, LCT
Small molecules (5): D-glucopyranose; Htris; beta-D-galactose; lactose; phlorizin